# GO:0005956

Organism: Homo sapiens
Source: iPTMnet

Substrates (phosphorylation sites) (1):
- CTNNB1 (catenin beta 1): T393 (PRO); PMID 12700239, 19565571
